Relations of Homo sapiens TSHB in Comparative Toxicogenomics Database, through Pathway Commons
Gene-to-gene relations here were derived automatically, often by joining two papers through a shared chemical. They need not mean that one gene acts on the other.

TSHB catalyses a step that follows the step catalysed by DIO1 [PMID 11288978, 16131326, 16935842, 17105838, 21565810, 23397585]; DIO2 [PMID 11288978, 23397585, 26004626]; DIO3 [PMID 11288978, 23397585].
TSHB catalyses a step that precedes the step catalysed by CGA [PMID 21072367, 21123444, 23071612]; CGB3 [PMID 19541795, 21072367, 21123444]; CGB5 [PMID 19541795, 21072367, 21123444]; CGB8 [PMID 19541795, 21072367, 21123444]; LHB [PMID 21072367, 21123444, 23071612].
TSHB changes the state of ARRB2 [PMID 21072367, 21123444, 25191754]; CARM1 [PMID 20360387, 21072367, 21123444]; DISC1 [PMID 16293762, 21072367, 21123444]; ESR1 [PMID 20360387, 21072367, 21123444]; GLP1R [PMID 21072367, 21123444, 25191754]; GRK2 [PMID 21072367, 21123444, 25191754]; HRH2 [PMID 21072367, 21123444]; INHBA [PMID 20074812, 21072367, 21123444]; PDE4B [PMID 16293762, 21072367, 21123444]; PRL [PMID 20074812, 21072367, 21123444]; PTK2 [PMID 12826277, 16030158, 17173243, 21072367, 21123444]; RAP1B [PMID 21072367, 21123444, 21693435]; TFF1 [PMID 20360387, 21072367, 21123444]; TG.
TSHB controls expression of SLC5A5 [PMID 16030158, 26751190]; TG [PMID 26751190]; TPO [PMID 26751190]; TSHR [PMID 26751190].
TSHB controls production of 3',5'-cyclic AMP [PMID 21072367, 21123444]; diiodine [PMID 16030158].
TSHB has its expression controlled by PPARA [PMID 19710929]; TRH.
TSHB has its state changed by A2M [PMID 14759065, 27262837]; CD36 [PMID 27219111, 35380827]; CYP2C19 [PMID 22186153, 29734584]; CYP2C9 [PMID 22186153, 23545481, 29734584]; CYP3A4 [PMID 23545481, 29734584]; FLG [PMID 24380925, 29734584]; TRH.
TSHB is affected by 15-deoxy-delta(12,14)-prostaglandin J2 [PMID 11078701]; 2,3',4,4',5-Pentachlorobiphenyl [PMID 19750101]; 3-(2,2-dichlorovinyl)-2,2-dimethylcyclopropanecarboxylic acid [PMID 31284115]; 3-phenoxybenzoic acid [PMID 31284115]; 4,4'-sulfonyldiphenol [PMID 31601247]; 5-fluorouracil [PMID 17649788]; ATP [PMID 16439463]; DDE [PMID 19750101]; Dioxins [PMID 19750101]; L-dopa [PMID 8867520]; PCB138 [PMID 19750101]; Verapamil [PMID 7851873]; aflatoxin B1 [PMID 27153756]; alfacalcidol [PMID 9322804]; all-trans-retinoic acid [PMID 16439463]; amiodarone [PMID 1860199, 3427795, 12538616]; amitriptyline [PMID 6455462]; atrazine [PMID 31362416]; beta-hexachlorocyclohexane [PMID 19750101]; bisphenol A [PMID 19766106]; cobalt atom [PMID 21072367]; disodium selenite [PMID 18175754]; diuron [PMID 31362416]; efavirenz [PMID 16030158]; flame retardant [PMID 31454572].
TSHB is affected by hexachlorobenzene [PMID 19750101]; iodide salt [PMID 20439182]; methimazole [PMID 9322804, 17332529, 20036711, 34757178]; mono(2-ethyl-5-oxohexyl) phthalate [PMID 29734584]; nevirapine [PMID 16030158]; nitrates [PMID 20439182]; octreotide [PMID 1518433, 1518435]; paraquat [PMID 31362416]; perchlorate [PMID 17332529, 20439182]; perfluorooctane-1-sulfonic acid [PMID 19750101, 27219111]; pirinixic acid [PMID 19710929]; polychlorobiphenyl [PMID 19750101]; prostaglandin D2 [PMID 11078701]; prostaglandin J2 [PMID 11078701]; sodium perchlorate [PMID 16030158]; tert-butyl hydroperoxide [PMID 14751029]; thiocyanate [PMID 20439182]; valproic acid [PMID 29154799]; vorinostat [PMID 26751190].
TSHB is in a complex with TSHR.